MNXR189191: Formation of Sulfoglycolithocholate

Reaction: adenosine 3',5'-bisphosphate (MNXM1103458) + glycolithocholate 3-sulfate (MNXM1371797) + H(+) (MNXM1) = 3'-phosphoadenylyl sulfate (MNXM1104555) + glycolithocholate (MNXM736494)
Mass and charge balanced.
Compounds:
- adenosine 3',5'-bisphosphate (MNXM1103458; chebi:58343), C10H11N5O10P2, charge -4, SMILES NC1=NC=NC2=C1N=CN2[C@@H]1O[C@H](COP(=O)([O-])[O-])[C@@H](OP(=O)([O-])[O-])[C@H]1O
- glycolithocholate 3-sulfate (MNXM1371797; chebi:60007), C26H41NO7S, charge -2, SMILES C[C@H](CCC(=O)NCC(=O)[O-])[C@H]1CC[C@H]2[C@@H]3CC[C@@H]4C[C@H](OS(=O)(=O)[O-])CC[C@]4(C)[C@H]3CC[C@]12C
- H(+) (MNXM1; mnx:PROTON), H, charge 1, SMILES [H+]
- 3'-phosphoadenylyl sulfate (MNXM1104555; chebi:58339), C10H11N5O13P2S, charge -4, SMILES NC1=NC=NC2=C1N=CN2[C@@H]1O[C@H](COP(=O)([O-])OS(=O)(=O)[O-])[C@@H](OP(=O)([O-])[O-])[C@H]1O
- glycolithocholate (MNXM736494; chebi:60008), C26H42NO4, charge -1, SMILES C[C@H](CCC(=O)NCC(=O)[O-])[C@H]1CC[C@H]2[C@@H]3CC[C@@H]4C[C@H](O)CC[C@]4(C)[C@H]3CC[C@]12C
EC numbers: 2.8.2.14 (bile-salt sulfotransferase)

The same reaction in each source database:
- BiGG HC02197c (Formation of Sulfoglycolithocholate): H+ + Adenosine 3',5'-bisphosphate + Sulfoglycolithocholate(2-) = 3'-Phosphoadenylyl sulfate + Glycolithocholate
- KEGG R07287 (3'-phosphoadenylyl-sulfate:glycolithocholate sulfotransferase): 3'-Phosphoadenylyl sulfate + Glycolithocholate <=> Adenosine 3',5'-bisphosphate + Sulfoglycolithocholate
- MetaCyc RXN-8729: 3'-phosphoadenylyl-sulfate + glycolithocholate => adenosine 3',5'-bisphosphate + glycolithocholate 3-sulfate + H+
- Rhea 10908: glycolithocholate + 3'-phosphoadenylyl sulfate = glycolithocholate 3-sulfate + adenosine 3',5'-bisphosphate + H(+)
- ModelSEED rxn05042 (3'-phosphoadenylyl-sulfate:glycolithocholate sulfotransferase; BAST I; R07287; bile acid sulfotransferase I; bile acid:3'-phosphoadenosine-5'-phosphosulfate sulfotransferase; bile salt:3'phosphoadenosine-5'-phosphosulfate:sulfotransferase; bile-salt sulfotransferase; glycolithocholate sulfotransferase): 3-phosphoadenylylsulfate + Glycolithocholate = Adenosine 3-5-bisphosphate + H+ + Sulfoglycolithocholate
- VMH HC02197c: Phosphoadenosine phosphosulfate + glycolithocholate => h + adenosine 3,5-bismonophosphate(4-) + sulfoglycolithocholate(2-)
